Organism: Rattus norvegicus
Source: CORUM
Purification: coimmunoprecipitation
Reference: PMID 11178875

Subunits (1):
- Sharpin (SHANK-associated RH domain interactor): Sharpin

Complex: Sharpin homo-oligomer complex
The potential role of the multimerization of Sharpin is to provide a link between Shank and as yet unidentified binding partner(s) of Sharpin. Oligomer
Functions: protein complex assembly
